alpha-Chaconine
KEGG compound C10796

Properties
Formula: C45H73NO14
Exact mass: 851.5031
Mol weight: 852.06

Classification
Phytochemical compounds > Alkaloids > Alkaloids derived by amination reactions > Steroid alkaloids
Natural toxins > Phytotoxins > Alkaloids > Steroid alkaloids
Glycosides > O-glycosides > Glycoalkaloid
Glycosides > O-glycosides > Saponins > Steroid

Cross-references
CAS: 20562-03-2
PubChem: 12979
ChEBI: 10219
KNApSAcK: C00002242
J-GLOBAL: J15.746E
